A KEGG ortholog group

[Functional classification]
- KEGG Orthology (KO) > Not Included in Pathway or Brite > Unclassified: genetic information processing > Viral proteins

The ortholog described above: Chloriridovirus RNA polymerase II subunit Rpb5b
KEGG ortholog K26652
